A pathway in Homo sapiens.

Steps of the pathway (the order is not curated; it follows the arrows of the diagram):
1. Androstenedione is converted to Testosterone (catalysed by HSD17B3; Rhea 14931)
2. Androstenedione is converted to Estrone (catalysed by CYP19A1; Rhea 38196; EC:1.14.14.14)
3. Testosterone is converted to Androstenedione (catalysed by (HSD17B2, HSD17B4); Rhea 14930; EC:1.1.1.51)
4. Testosterone is converted to Estradiol (catalysed by CYP19A1; Rhea 38192; EC:1.14.14.14)
5. Estradiol is converted to Estradiol glucuronate (catalysed by UGT2A2; Rhea 52461; EC:2.4.1.17; PMID 23288867)
6. Estradiol is converted to Estrone (catalysed by (HSD17B8, HSD17B14, HSD17B10, HSD17B4, HSD17B2); Rhea 24612)
7. Estradiol is converted to Estriol (catalysed by (CYP3A7, CYP1B1, CYP3A5, CYP2C8, CYP3A4, CYP1A2, CYP1A1); Rhea 47333; EC:1.14.14.1)
8. Estradiol is converted to 2-Hydroxyestradiol (catalysed by (CYP1B1, CYP3A5, CYP2C9, CYP3A4, CYP1A2, CYP1A1); Rhea 47213; EC:1.14.14.1)
9. Estradiol is converted to 4-Hydroxyestradiol (catalysed by (CYP1B1, CYP3A5, CYP2C9, CYP3A4, CYP1A2, CYP1A1); Rhea 47281; EC:1.14.14.1)
10. Estrone is converted to Estrone sulfate (catalysed by SULT1E1; Rhea 15974; EC:2.8.2.4)
11. Estrone is converted to Estradiol (catalysed by (HSD17B7, HSD17B1, HSD17B12, AKR1C3); Rhea 24618)
12. Estrone is converted to Estrone 3-glucuronide (catalysed by UGT1A10; Rhea 52477; EC:2.4.1.17; PMID 26220143)
13. Estrone is converted to 2-Hydroxyestrone (catalysed by (CYP2C19, CYP1B1, CYP3A5, CYP2C9, CYP3A4, CYP1A2, CYP1A1); Rhea 47209; EC:1.14.13)
14. Estrone is converted to 4-Hydroxyestrone (catalysed by (CYP2C19, CYP1B1, CYP3A5, CYP2C9, CYP3A4, CYP1A2, CYP1A1); Rhea 47293; EC:1.14.14.1)
15. Estrone is converted to 16alpha-Hydroxyestrone (catalysed by (CYP2C8, CYP2C19), (CYP3A7, CYP1B1, CYP3A5, CYP2C8, CYP3A4, CYP1A2, CYP1A1); Rhea 47205; EC:1.14.14.1)
16. Estrone sulfate is converted to Estrone (catalysed by STS; Rhea 31056; EC:3.1.6.2)
17. 2-Hydroxyestrone is converted to 2-Methoxyestrone (catalysed by COMT; Rhea 53101; EC:2.1.1.6)
18. 2-Methoxyestrone is converted to 2-Methoxyestrone 3-glucuronide (catalysed by UGT1A8; Rhea 53065; EC:2.4.1.17; PMID 15472229)
19. 4-Hydroxyestrone is converted to 4-Methoxyestrone (catalysed by COMT; Rhea 53105; EC:2.1.1.6)
20. 4-Methoxyestrone is converted to 4-Methoxyestrone 3-glucuronide (catalysed by UGT1A8; Rhea 53069; EC:2.4.1.17; PMID 15472229)
21. 16alpha-Hydroxyestrone is converted to Estriol
22. 16alpha-Hydroxyestrone is converted to 16alpha-Hydroxyestrone 16-glucuronide (catalysed by UGT2B7; Rhea 52453; EC:2.4.1.17; PMID 26220143)
23. 16alpha-Hydroxyestrone is converted to 16alpha-Hydroxyestrone 3-glucuronide (catalysed by UGT1A10; Rhea 52449; EC:2.4.1.17; PMID 26220143)
24. Estriol is converted to 16alpha-Hydroxyestrone (catalysed by HSD17B1)
25. 2-Hydroxyestradiol is converted to 2-Methoxyestradiol (catalysed by COMT; Rhea 53089; EC:2.1.1.6)
26. 2-Methoxyestradiol is converted to 2-Methoxy-17beta-estradiol 3-glucuronide (catalysed by UGT1A8; Rhea 53081; EC:2.4.1.17; PMID 15472229)
27. 4-Hydroxyestradiol is converted to 4-Methoxyestradiol (catalysed by COMT; Rhea 53097; EC:2.1.1.6)
28. 4-Methoxyestradiol is converted to 4-Methoxy-17beta-estradiol 3-glucuronide (catalysed by UGT1A8; Rhea 53073; EC:2.4.1.17; PMID 15472229)

Also drawn, without a connecting line: AKR1C3

Gene products (27): CYP1B1, CYP3A5, STS, CYP2C9, CYP2C8, HSD17B2, SULT1E1, COMT, HSD17B8, CYP3A4, HSD17B4, HSD17B7, HSD17B14, HSD17B10, HSD17B1, UGT1A10, AKR1C3, HSD17B3, UGT2B7, CYP19A1, UGT2A2, HSD17B12, CYP3A7, CYP2C19, CYP1A2, CYP1A1, UGT1A8

Small molecules: 4-Methoxyestradiol (LIPID MAPS LMST02010055), Estradiol glucuronate (LIPID MAPS LMST05010007), 4-Hydroxyestrone (LIPID MAPS LMST02010056), 2-Methoxy-17beta-estradiol 3-glucuronide (LIPID MAPS LMST05010009), 4-Hydroxyestradiol (LIPID MAPS LMST02010028), 2-Methoxyestrone (LIPID MAPS LMST02010033), Androstenedione (LIPID MAPS LMST02020007), Estrone (LIPID MAPS LMST02010004), 4-Methoxyestrone (LIPID MAPS LMST02010057), Estradiol (LIPID MAPS LMST02010001), 2-Hydroxyestrone (LIPID MAPS LMST02010032), 16alpha-Hydroxyestrone 16-glucuronide (LIPID MAPS LMST05010069), 2-Hydroxyestradiol (LIPID MAPS LMST02010027), Estrone 3-glucuronide (LIPID MAPS LMST05010011), Testosterone (LIPID MAPS LMST02020002), Estriol (LIPID MAPS LMST02010003), 4-Methoxy-17beta-estradiol 3-glucuronide (LIPID MAPS LMST05010072), 16alpha-Hydroxyestrone 3-glucuronide (LIPID MAPS LMST05010070), 16alpha-Hydroxyestrone (LIPID MAPS LMST02010041), 2-Methoxyestrone 3-glucuronide (LIPID MAPS LMST05010010), 4-Methoxyestrone 3-glucuronide (LIPID MAPS LMST05010071), 2-Methoxyestradiol (LIPID MAPS LMST02010035), Estrone sulfate (LIPID MAPS LMST02010043)

This is the pathway: Estrogen synthesis and metabolism
Homo sapiens pathway, WikiPathways WP5276
Classified as: lipid metabolic pathway; steroid biosynthetic pathway; classic metabolic pathway; C18-steroid hormone biosynthetic pathway

Estrogen synthesis and metabolism. Data from W. Griffiths.

All metabolic reactions in this pathway model have been annotated with a Rhea identifier.

References:
- Sneitz N et al. (2013) Regiospecificity and stereospecificity of human UDP-glucuronosyltransferases in the glucuronidation of estriol, 16-epiestriol, 17-epiestriol, and 13-epiestradiol. Drug Metab Dispos. PMID 23288867
- Lépine J et al. (2004) Specificity and regioselectivity of the conjugation of estradiol, estrone, and their catecholestrogen and methoxyestrogen metabolites by human uridine diphospho-glucuronosyltransferases expressed in endometrium. J Clin Endocrinol Metab. PMID 15472229
- Kallionpää RA et al. (2015) Glucuronidation of estrone and 16α-hydroxyestrone by human UGT enzymes: The key roles of UGT1A10 and UGT2B7. J Steroid Biochem Mol Biol. PMID 26220143
- Schiffer L et al. (2019) Human steroid biosynthesis, metabolism and excretion are differentially reflected by serum and urine steroid metabolomes: A comprehensive review. J Steroid Biochem Mol Biol. PMID 31362062